emamectin benzoate
Oncorhynchus mykiss, Comparative Toxicogenomics Database, MeSH C108024

Emamectin benzoate results in decreased activity of protein:
- ABCB1 (PMID 24316435)

Effects on cell and tissue processes:
- Cyclosporine promotes the reaction [emamectin benzoate results in decreased swimming behavior] (PMID 24316435)
- emamectin benzoate results in decreased swimming behavior (PMID 24316435)
